Pathway figure: Regulatory mechanism of tsRNAs in cancers
Paper: tRNA-derived small RNAs in human cancers: roles, mechanisms, and clinical application. Manli Zhou, et al. Mol Cancer. 2024;23(NA). PMC11020452, F4
Possible Homo sapiens genes, matched automatically to the figure's text: JAG2, PTEN, FOXK1, CACNA1D, PDK1, APC, CTNNB1, TSC1, TSC2, MDM2, EEF1A1, TF

Caption: Regulatory mechanism of tsRNAs in cancers. tsRNAs interact with proteins and genes to modulate important signaling cascades within tumor cells, including Notch (e.g., tRF/miR-1280) (A), Wnt (e.g., tRF3008A, tRF-19-PNR8YPJZ) (B), MAPK (e.g., tRF-Glu-TTC-027, tRF-Val-CAC-016) (C), PI3K/AKT (e.g., tRF-5026a) (D), NF-κB (e.g., tRF-3013b) (E), and MDM2/P53 (e.g., tRF-Val) signaling pathways (F)
